EC 3.4.22.29: picornain 2A (BRENDA) (part 2 of 4)

Protein in Enterovirus C: type 1 (Mahoney strain) [Kräusslich 1988, Bazan 1988, Yu 1992]; studied in [Skern 1994, Alvey 1991, Bovee 1998, Jurgens 2006, Calandria 2004, Castello 2009, Igarashi 2010, Sanz 2010, Redondo 2011, Alvarez 2013]; type 1 (Mahoney strain); type 3 [Toyoda 1986]; type 2 (P712-ch-2ab) [König 1988]
Natural substrates and products in Enterovirus C: eukaryotic translation initiation factor 4F p220 subunit + H2O -> ? (turns off host-cell protein synthesis) [Kräusslich 1988]; poliovirus polypeptide + H2O -> ? (involved in primary processing of poliovirus) [Toyoda 1986, Yu 1992]; poliovirus polypeptide + H2O -> ? (immediately after polypeptide 2A has been synthesized the Tyr-Gly pair between P1 and P2 of the nascent chain is cleaved intramolecularly) [Toyoda 1986]; poliovirus polypeptide + H2O -> ? (together with 3C protease) [Yu 1992]; enzyme, or its polyprotein precursors, are required to stabilize viral RNA and prolong translation. Enzyme activity stimulates negative-strand initiation by approximately fivefold, but has no effect on stability. Stimulation of negative-strand synthesis is independent of the effect on stability and translation [Jurgens 2006]
Substrates and products in Enterovirus C: cleavage specificity [Kräusslich 1988, Skern 1994]; the primary cleavage in cardio- and aphthovirus occurs between 2A and 2B (cleavage site: Gly-Pro in-Asn-Pro-Gly-Pro-) [Kräusslich 1988, Skern 1994]; enzyme is active both as structural element of a precursor and as mature protein [Kräusslich 1988]; P1/P2 precursor polypeptide + H2O -> poliovirus 1C'D polypeptide + proteinase 2Apro (from poliovirus) [Kräusslich 1988, Yu 1992]; P1/P2 precursor polypeptide + H2O -> poliovirus 1C'D polypeptide + proteinase 2Apro (from rhinovirus, cleaves P1/P2 junction) [Kräusslich 1988]; picornavirus polyprotein + H2O -> hydrolyzed picornavirus polyprotein (immediately after protease 2A has been synthesized the Tyr-Gly pair between P1 and P2 of the nascent rhinovirus or enterovirus chain is cleaved intramolecularly) [Kräusslich 1988, Skern 1994, Toyoda 1986]; picornavirus polyprotein + H2O -> hydrolyzed picornavirus polyprotein (cleaves intermolecularly at a second site in the 3D protein between 3C' and 3D') [Kräusslich 1988, Skern 1994, Toyoda 1986]; picornavirus polyprotein + H2O -> hydrolyzed picornavirus polyprotein (cleaves Tyr-Gly pairs in both Thr-Tyr-Gly sequences of poliovirus polyprotein, cleaves Thr-Gly in Thr-Thr-Gly (serotype B1) or Asn-Thr-Gly (serotype B3) of coxsackievirus polyprotein, cleaves Ala-Gly in Thr-Ala-Gly (HRV 2), Tyr-Gly in Ser-Tyr-Gly (HRV 14) and Val-Gly in Asn-Val-Gly (HRV 89) in rhinovirus polyproteins) [Kräusslich 1988]; picornavirus polyprotein + H2O -> hydrolyzed picornavirus polyprotein (cleavage between C-terminus of VP1 and N-terminus of picornain 2A) [Skern 1994]; 3CD-precursor poliovirus protein + H2O -> poliovirus 3C' and 3D'-protein [Toyoda 1986]; Gly-Leu-Gly-Gln-Met methyl ester + H2O -> Gly-Leu-Gly-Gln-Met + CH3OH (esterase activity) [König 1988]; Thr-Arg-Pro-Ile-Ile-Thr-Thr-Ala-Gly-Pro-Ser-Asp-Met-Tyr-Val-His + H2O -> Thr-Arg-Pro-Ile-Ile-Thr-Thr-Ala + Gly-Pro-Ser-Asp-Met-Tyr-Val-His [König 1988]; eukaryotic translation initiation factor 4F p220 subunit + H2O -> protein CPa + protein CPb (in-trans activity) [Alvey 1991]; poliovirus polyprotein fragment + H2O -> hydrolyzed poliovirus polyprotein fragment (containing cleavage site at P1/P2 junction; product: partially cleaved in trans) [Alvey 1991]; Ser-Thr-Lys-Asn-Leu-Thr-Thr-Gly-Phe-Gly-His-Gln-Asn-Lys-Ala + H2O -> Ser-Thr-Lys-Asn-Leu-Thr-Thr-Tyr + Gly-Phe-Gly-His-Gln-Asn-Lys-Ala (synthetic hexadecapeptide corresponding to P1/P2 junction) [Alvey 1991]
Substrates and products in Enterovirus C: 1C'D2A precursor polypeptide + H2O -> ? (i.e. autocatalytic cis cleavage activity, cleaves at 1D/2A junction in very rapid cotranslational reaction) [Yu 1992]; capsid precursor protein P1 + H2O -> viral protein 1ABC + viral protein 1D [Yu 1992]; no cleavage by single-site mutant enzymes with substitutions at Cys55, Cys57, Cys115 or His117 [Yu 1992]; picornavirus polyprotein + H2O -> hydrolyzed picornavirus polyprotein [Yu 1992]; eIF4G + H2O -> ? (cleavage reactions utilizing recombinant eIF4G containing a G486E substitution at the cleavage site results in drastically reduced clevage activity) [Bovee 1998]; eIF4G + H2O -> ? (recombinant enzyme cleaves either rabbit or human eIF4G or their derived peptides, cleaves the 4G-derived peptides with 100fold lower efficiency than with a peptide derived from the poliovirus polyprotein. Up to 25fold molar excess of the enzyme over eIF4G protein is required to cause greater than 50% cleavage) [Bovee 1998]; eIF4G + H2O -> ? [Redondo 2011]
Inhibitors (-) in Enterovirus C: chymostatin [Skern 1994]; Elastinal [Skern 1994]; Hg2+ [Skern 1994]; iodoacetamide [Skern 1994]; no inhibition by trans-epoxysuccinyl-L-leucylamido(4-guanidino)-butane (i.e. E-64) [Skern 1994]; NEM [Skern 1994]; Ca2+ (not (10 mM, esterase activity)) [König 1988]; Cd2+ (inhibits esterase activity) [König 1988]; Cl- (trace amounts eliminate activity) [König 1988]; Cu2+ (weak, 1 mM, inhibits esterase activity) [König 1988]; iodoacetamide (inhibits esterase activity) [König 1988]; leupeptin (inhibits esterase activity) [König 1988]; Mg2+ (not (10 mM, esterase activity)) [König 1988]; Mn2+ (10 mM, inhibits esterase activity; weak) [König 1988]; no inhibition by pepstatin (esterase activity); no inhibition by PMSF (esterase activity) [König 1988]; NEM (inhibits esterase activity) [König 1988]; Pb2+ [König 1988]; tosyl-L-leucine-chloromethyl ketone (inhibits esterase activity) [König 1988]; tosyl-L-phenylalanine-chloromethyl ketone (inhibits esterase activity) [König 1988]; Zn2+ (1 mM, inhibits esterase activity) [König 1988]; 1,10-phenanthroline (in trans cleavage activity) [Yu 1992]; EDTA (not) [Yu 1992]; no inhibition by 1,7-phenanthroline and DTT; no inhibition by EGTA [Yu 1992]
KM in Enterovirus C: 0.54 mM for Thr-Arg-Pro-Ile-Ile-Thr-Thr-Ala-Gly-Pro-Ser-Asp-Met-Tyr-Val-His [König 1988]
Specific activity in Enterovirus C: 550 µmol/min/mg [König 1988]
Function in Enterovirus C: malfunction (a PV 2Apro variant deficient in eukaryotic initiation factor (eIF) 4GI cleavage does not increase picornavirus IRES-driven translation) [Sanz 2010]; physiological function (Poliovirus 2A protease is able to confer high translatability on picornavirus IRESs when these are transcribed from sindbis virus replicons) [Sanz 2010]; physiological function (cleavage of eIF4G by PV 2Apro in mammalian cells modifies the requirement for eIF2 in translation directed by picornavirus IRESs. Cleavage of eIF4G by PV 2Apro establishes a mechanism for IRES-driven translation that is cap- and eIF2 independent) [Redondo 2011]; physiological function (expression of 2A protease induces a selective nucleo-cytoplasm translocation of several important RNA binding proteins and splicing factors. The enzyme can target alternative pre-mRNA splicing by regulating protein shuttling between the nucleus and the cytoplasm. The enzyme regulates alternative splicing of the Fas exon 6) [Alvarez 2013]
Localisation in Enterovirus C: membrane [König 1988]
Source tissue in Enterovirus C: synthesized in cells following infection by picornaviruses [Skern 1994]; HeLa cell (infected) [Toyoda 1986, König 1988, Alvey 1991]; infected cell (infected Escherichia coli, containing plasmid pATH-2A) [Alvey 1991]
Variants in Enterovirus C: stable expression of enzyme in HeLa cell lines. Expression of enzyme leads to apoptosis, indicated by nuclear fragmentation, DNA breakdown and phosphatidylserine translocation. Enzyme induces the cleavage of poly-ADP-ribose-polymerase, which is blocked by the caspase-3 inhibitor peptide Asp-Glu-Val-Asp [Calandria 2004]; G60R (mutant is devoid of eIF4G cleavage activity) [Redondo 2011]
Subunits in Enterovirus C: x * 17000, SDS-PAGE [König 1988]; x * 16000, SDS-PAGE [Alvarez 2013]
Molecular weight in Enterovirus C: 17000 Da (x * 17000, SDS-PAGE) [König 1988]; 16000 Da (x * 16000, SDS-PAGE) [Alvarez 2013]
pH optimum in Enterovirus C: 7-8 [Skern 1994]; 7-7.6 (esterase activity) [König 1988]
pH stability in Enterovirus C: 5 (below, irreversible inactivation, esterase activity) [König 1988]
Thermal stability in Enterovirus C: 2 °C (t1/2 of esterase activity: more than 100 h) [König 1988]; 20 °C (solubilization enhances stability at 20°C) [König 1988]; 25 °C (t1/2 of esterase activity: 2 h) [König 1988]; 37 °C (t1/2 of esterase activity: 5 min) [König 1988]
Stability in Enterovirus C: insoluble enzyme can be solubilized by 0.1% sarcosyl, solubilization enhances stability at 20°C, soluble enzyme is unstable in dilute solution, bovine serum albumin stabilizes [König 1988]; stable to dialysis for more than 100 h at 4°C [König 1988]
Storage in Enterovirus C: 0°C, extremely unstable in crude extracts with a half-life of 2 h, 20% ethanol stabilizes, 4°C, 5 mg enzyme/ml, several months [König 1988]
Cloning in Enterovirus C: expressed in HeLa cells [Skern 1994]; a chimeric protein (maltose-binding protein-2Apro) is expressed [Castello 2009]; expressed in Huh7-T7 cells [Alvarez 2013]
Purification in Enterovirus C: from infected HeLa cells [Kräusslich 1988, Skern 1994]; from infected HeLa cells (type S3 cells) [Toyoda 1986]; type 1 [Toyoda 1986]; HeLa Ohio cells, 4-5 h after infection, to near homogeneity [König 1988]; type 2 [König 1988]; expression in Escherichia coli [Bovee 1998]; affinity chromatography [Castello 2009]
Names used in Enterovirus C: poliovirus protease 2Apro [Alvey 1991]; 2Apro [Castello 2009, Redondo 2011, Alvarez 2013]; poliovirus 2A protease [Castello 2009, Sanz 2010]; 2A protease [Igarashi 2010, Redondo 2011, Alvarez 2013]; poliovirus 2Apro [Igarashi 2010]; PV 2Apro [Sanz 2010]

Protein in coxsackievirus: studied in [Kräusslich 1988, Bazan 1988, Sommergruber 1994b, Seipelt 2000, Muto 2006, Bonderoff 2008, Rivera 2008]; B4 [Skern 1994, Liebig 1993, Lamphear 1993, Bovee 1998]; B4; types B1, A9, A21 [Yu 1992]; coxsackievirus B3, protease 2A [Badorff 1999]; B3 [Badorff 2000]
Natural substrates and products in coxsackievirus: eukaryotic translation initiation factor 4F p220 subunit + H2O -> ? (turns off host-cell protein synthesis) [Kräusslich 1988]; poliovirus polypeptide + H2O -> ? (involved in primary processing of poliovirus) [Yu 1992]; eukaryotic translation initiation factor 4F p220 subunit + H2O -> ? (involved in shut-off in translation of cellular mRNAs upon viral infection, induces cleavage of eukaryotic initiation factor (eIF)4gamma component (i.e. p220) of eIF-4, formerly eIF-4F) [Liebig 1993, Lamphear 1993]; dystrophin + H2O -> ? (the protease cleaves dystrophin in coxsackievirus B3-infected myocytes. The cleavage functionally impairs dystrophin) [Badorff 1999]; dystrophin + H2O -> ? (functional impairment and morphological disruption of dystrophin) [Badorff 2000]; cytokeratin 8 + H2O -> ? [Seipelt 2000]; 2Apro cleaves eIF4G, separating the domains of eIF4GI or eIF4GII that bind to eIF4E (and mRNA) and eIF3 (and the 40S ribosome) and inhibits de novo translation initiation by interfering with the ribosome mRNA binding step [Bonderoff 2008]; eIF4GI + H2O -> fragments of eIF4GI [Rivera 2008]; poly(A) binding protein + H2O -> fragments of poly(A) binding protein (contains 1 cleavage site for 2A proteinase within the proline-rich linker domain) [Rivera 2008]
Substrates and products in coxsackievirus: cleavage specificity [Kräusslich 1988, Skern 1994, Sommergruber 1994b]; the primary cleavage in cardio- and aphthovirus occurs between 2A and 2B (cleavage site: Gly-Pro in-Asn-Pro-Gly-Pro-) [Kräusslich 1988, Skern 1994]; enzyme is active both as structural element of a precursor and as mature protein [Kräusslich 1988]; picornavirus polyprotein + H2O -> hydrolyzed picornavirus polyprotein (immediately after protease 2A has been synthesized the Tyr-Gly pair between P1 and P2 of the nascent rhinovirus or enterovirus chain is cleaved intramolecularly) [Kräusslich 1988, Skern 1994]; picornavirus polyprotein + H2O -> hydrolyzed picornavirus polyprotein (cleaves intermolecularly at a second site in the 3D protein between 3C' and 3D') [Kräusslich 1988, Skern 1994]; picornavirus polyprotein + H2O -> hydrolyzed picornavirus polyprotein (cleaves Tyr-Gly pairs in both Thr-Tyr-Gly sequences of poliovirus polyprotein, cleaves Thr-Gly in Thr-Thr-Gly (serotype B1) or Asn-Thr-Gly (serotype B3) of coxsackievirus polyprotein, cleaves Ala-Gly in Thr-Ala-Gly (HRV 2), Tyr-Gly in Ser-Tyr-Gly (HRV 14) and Val-Gly in Asn-Val-Gly (HRV 89) in rhinovirus polyproteins) [Kräusslich 1988]; picornavirus polyprotein + H2O -> hydrolyzed picornavirus polyprotein (cleavage between C-terminus of VP1 and N-terminus of picornain 2A) [Skern 1994]; picornavirus polyprotein + H2O -> hydrolyzed picornavirus polyprotein [Yu 1992]; eukaryotic translation initiation factor 4F p220 subunit + H2O -> protein CPa + protein CPb (in vitro) [Liebig 1993, Lamphear 1993]; eukaryotic translation initiation factor 4F p220 subunit + H2O -> protein CPa + protein CPb (i.e. (eIF)-4Fgamma) [Liebig 1993, Lamphear 1993]; eukaryotic translation initiation factor 4F p220 subunit + H2O -> protein CPa + protein CPb (from HeLa cell extracts) [Liebig 1993]; eukaryotic translation initiation factor 4F p220 subunit + H2O -> protein CPa + protein CPb (from rabbit) [Liebig 1993, Lamphear 1993]; Glu-Arg-Ala-Ser-Leu-Ile-Thr-Thr-Gly-Pro-Tyr-Gly-His-Gln-Ser-Gly + H2O -> Glu-Arg-Ala-Ser-Leu-Ile-Thr-Thr-Gly-Pro-Tyr + Gly-His-Gln-Ser-Gly [Liebig 1993]; Thr-Arg-Pro-Ile-Ile-Thr-Thr-Ala-Gly-Pro-Ser-Asp-Met-Tyr-Val-His + H2O -> Thr-Arg-Pro-Ile-Ile-Thr-Thr-Ala + Gly-Pro-Ser-Asp-Met-Tyr-Val-His [Liebig 1993, Sommergruber 1994b]; eukaryotic translation initiation factor 4F p220 subunit + H2O -> protein CPa + protein CPb (mapping of cleavage site) [Lamphear 1993]; eukaryotic translation initiation factor 4F p220 subunit + H2O -> protein CPa + protein CPb (cleavage site: Arg486-Gly (rabbit), Arg485-Gly (human)) [Lamphear 1993]
Substrates and products in coxsackievirus: eukaryotic translation initiation factor 4F p220 subunit + H2O -> protein CPa + protein CPb (in vivo) [Lamphear 1993]; no hydrolysis of some modified pentadecameric synthetic peptides P8-P7'(overview), synthetic peptides P3-P8', Arg-Lys-Gly-Asp-Ile-Lys-Ser-Tyr-Gly-Ile-Gly-Pro-Arg-Tyr-Gly-Gly, Asn-Val-Arg-Ala-Val-Lys-Asn-Val-Gly-Pro-Ser-Asp-Met-Tyr-Val-His, Asp-Val-Phe-Thr-Asn-Val-Gly-Pro-Ser-Ser-Met-Phe-Val-His [Sommergruber 1994b]; oligopeptides corresponding to cleavage sites of coxsackievirus + H2O -> ? [Sommergruber 1994b]; oligopeptides corresponding to cleavage sites of poliovirus type 1 + H2O -> ? [Sommergruber 1994b]; Pro-Ile-Ile-Thr-Thr-Ala-Gly-Pro-Ser-Asp-Met-Tyr-Val-His + H2O -> Pro-Ile-Ile-Thr-Thr-Ala + Gly-Pro-Ser-Asp-Met-Tyr-Val-His [Sommergruber 1994b]; dystrophin + H2O -> ? (human dystrophin is cleaved between residue 588 and 589 and between residue 2434 and 2435. Rat dystrophin is cleaved between resiue 590 and 591 and between residue 2427 and 2428) [Badorff 1999]; dystrophin + H2O -> ? (cleavage of mouse dystrophin at residue 2427 and human dystrophin at residue 2434) [Badorff 2000]; eIF4G + H2O -> ? (cleavage reactions utilizing recombinant eIF4G containing a G486E substitution at the cleavage site results in drastically reduced clevage activity) [Bovee 1998]; KSYKVSTSGPRAFSSR + H2O -> KSYKVSTS + GPRAFSSR [Seipelt 2000]; eukaryotic translation initiation factor 4F p220 subunit + H2O -> protein CPa + protein CPb [Muto 2006]; L-Leu-Val-Pro-Arg-Gly-Ser + H2O -> L-Leu-Val-Pro-Arg + Gly-Ser [Muto 2006]; fusion of the C-terminal three amino acid residues of VP1 to the N-terminus of 2Apro is necessary for specific self-cleavage activity to generate mature 2Apro [Muto 2006]
Metals and ions in coxsackievirus: no activation by eukaryotic elongation initiation factor 3, eIF-3 [Lamphear 1993]
Activators (+) in coxsackievirus: dithiothreitol (higher reducing potential in the buffer activates partial cleavage of poly(A) binding protein by 2Apro, no effect on 2Apro-mediated cleavage of eIF4G) [Rivera 2008]
Inhibitors (-) in coxsackievirus: chymostatin [Skern 1994, Liebig 1993]; Elastinal [Skern 1994, Liebig 1993]; Hg2+ [Skern 1994]; iodoacetamide [Skern 1994]; no inhibition by trans-epoxysuccinyl-L-leucylamido(4-guanidino)-butane (i.e. E-64) [Skern 1994, Liebig 1993]; NEM [Skern 1994]; antipain (peptide or eIF cleavage) [Liebig 1993]; benzyloxycarbonyl-LSTL-fluoromethyl ketone (IC50: 1050 nM) [Badorff 2000]; benzyloxycarbonyl-LSTT-fluoromethyl ketone (IC50: 550 nM) [Badorff 2000]; eukaryotic release factor 3 (increasing concentrations of recombinant His-tagged eRF3 lead to partial inhibition of 2Apro-proteolytic cleavage of poly(A) binding protein that increases modestly) [Rivera 2008]; PABP-interacting protein 2 (The inhibitory effect exerts by PABP-interacting protein 2 is more pronounced on 2Apro, as the lesser concentrations of PABP-interacting protein 2 that leads to partial inhibition of poly(A) binding protein cleavage by 3Cpro results in complete inhibition of 2A-pro-directed cleavage of poly(A) binding protein. 2Apro cleavage is strongly inhibited by in non-ribosome fractions, 40S and 80S ribosomes and polysome fractions.) [Rivera 2008]
IC50 in coxsackievirus: 0.00055 mM for benzyloxycarbonyl-LSTT-fluoromethyl ketone (IC50: 550 nM) [Badorff 2000]; 0.00105 mM for benzyloxycarbonyl-LSTL-fluoromethyl ketone (IC50: 1050 nM) [Badorff 2000]
KM in coxsackievirus: 0.25 mM for Glu-Arg-Ala-Ser-Leu-Ile-Thr-Thr-Gly-Pro-Tyr-Gly-His-Gln-Ser-Gly (coxsackievirus B4) [Liebig 1993]
Specific activity in coxsackievirus: cleavage of poly(A)-binding protein by 2Apro is incomplete, a single 2Apro cleavage product can be observed late in the reaction, and 8fold-higher levels of 2A protease produce only marginally higher levels of cleavage [Bonderoff 2008]; combined 2Apro and 3Cpro result in a net stimulation of poliovirus internal ribosome entry site-mediated translation, the resulting rate of translation is about 3fold greater than the control value but not as great as the 4fold stimulation of translation from preincubation with 2Apro alone [Bonderoff 2008]; low concentrations of 2Apro produce complete cleavage of eIF4GI in less than 5 min, producing several cleavage products from the multiple eIF4GI isoforms [Bonderoff 2008]; addition of increasing concentrations of PABP-interacting protein 1 do not affect 2Apro-mediated cleavage of poly(A) binding protein, at the highest concentration (3 microg) of PABP-interacting protein 1 tested, increasing concentrations of 2Apro (0.5-1.5 microg) lead to a dose-dependent increase in cleavage of poly(A) binding protein by 2Apro proteinase [Rivera 2008]; cleavage kinetics analysis indicates that poly(A) binding protein exists in multiple conformations, some of which are resistant to 2Apro cleavage and can be modulated by reducing potential [Rivera 2008]; poly(A) binding protein in a HeLa S10 lysate is also highly resistant to cleavage by 2Apro despite high 2Apro activity versus eIF4GI, the initial cleavage rate is very slow and remains constant for 60 min before slowing down further upon extended incubation. Extended incubation also reveals a biphasic cleavage profile, incubation of 2Apro with recombinant His-poly(A) binding protein results in relatively poor and variable cleavage ranging from 0-20%, this suggested that most purified protein usually exists in a conformation not suitable for 2Apro recognition and binding [Rivera 2008]
Localisation in coxsackievirus: soluble [Liebig 1993]
Source tissue in coxsackievirus: synthesized in cells following infection by picornaviruses [Skern 1994]; infected cell [Bonderoff 2008, Rivera 2008]
Subunits in coxsackievirus: monomer (1 * 16700, coxsackievirus B4, SDS-PAGE) [Liebig 1993]
Molecular weight in coxsackievirus: 17000 Da (coxsackievirus B4, gel filtration) [Skern 1994]; 16700 Da (coxsackievirus B4, gel filtration) [Liebig 1993]; 17000 Da [Liebig 1993]
pH optimum in coxsackievirus: 7-8 [Skern 1994]; 7.4 (assay at) [Bonderoff 2008, Rivera 2008]
Temperature optimum in coxsackievirus: 37 °C (assay at) [Bonderoff 2008, Rivera 2008]
Storage in coxsackievirus: 0°C, extremely unstable in crude extracts with a half-life of 2 h, 20% ethanol stabilizes, 4°C, 5 mg enzyme/ml, several months [Liebig 1993]
Cloning in coxsackievirus: expressed in HeLa cells [Skern 1994]; coxsackievirus B4 [Liebig 1993]; expressed in Escherichia coli BL21 cells [Muto 2006]
Purification in coxsackievirus: as a fusion protein [Skern 1994]; recombinant enzyme, as expressed in Escherichia coli BL21(DE3)pLysE bearing pET8c/CVB4 2A [Liebig 1993]; expression in Escherichia coli [Bovee 1998]; glutathione-Sepharose 4B column chromatography, Ni-NTA spin column chromatography, MonoQ column chromatography, and HiLoad Superdex gel filtration [Muto 2006]; Coxsackievirus B3 2Apro is purified from pET-Cx2A using ion-exchange chromatography and gel filtration [Bonderoff 2008]
Names used in coxsackievirus: 2A proteinase [Muto 2006, Bonderoff 2008, Rivera 2008]; 2Apro [Muto 2006, Bonderoff 2008, Rivera 2008]

Protein in Coxsackievirus B3: studied in [Chau 2007, Maghsoudi 2010, Wong 2012, Hanson 2016, Qiu 2017]; Q66282 [Wu 2015]; CV-B3 [Deng 2017, Visser 2019]; CVB3 [Dial 2019]
Natural substrates and products in Coxsackievirus B3: eIF4G + H2O -> ? (eukaryotic initiation factor-4G) [Maghsoudi 2010]; CVB1 protein + H2O -> ? [Wong 2012]; dystrophin + H2O -> ? [Wong 2012]; eukaryotic translation initiation factor 4gamma + H2O -> ? [Wong 2012]; serum response factor + H2O -> ? [Wong 2012]; eukaryotic initiation factor 4G + H2O -> ? [Wu 2015]; death-associated protein 5 + H2O -> ? (DAP5) [Hanson 2016]; eukaryotic translation initiation factor 4G + H2O -> ? (eIF4G) [Hanson 2016, Visser 2019]; DAP5 is cleaved during CVB3 infection in tissue culture and in mouse heart [Hanson 2016]; Grb2-associated binding protein 1 + H2O -> ? (GAB1 is cleaved during CV-B3 infection by viral proteinase 2A) [Deng 2017]; Grb2-associated binding protein 2 + H2O -> GAB2-N1-237 + GAB2-C238-676 (GAB2 is cleaved at G238 during CV-B3 infection by viral proteinase 2A, generating two cleaved fragments of GAB2-N1-237 and GAB2-C238-676) [Deng 2017]; in vivo assays by expression of GAB2 proteins in virus-infected HeLa cells [Deng 2017]; MAVS + H2O -> ? (a cellular protein) [Visser 2019]; MDA5 + H2O -> ? (a cellular protein) [Visser 2019]; nuclear factor of activated T cells 5/tonicity enhancer binding protein -> ? (NFAT5/TonEBP, a cellular transcription factor, the protein is cleaved by CVB3 protease 2A at Gly503, inactivation of NFAT5) [Qiu 2017]
Substrates and products in Coxsackievirus B3: Bid protein + H2O -> ? [Chau 2007]; cAMP-regulated response element binding protein + H2O -> ? [Chau 2007]; eukaryotic translation initiation factor 4Gl + H2O -> ? [Chau 2007]; does not cleave death-associated protein 5 [Chau 2007]; picornavirus polyprotein + H2O -> hydrolyzed picornavirus polyprotein [Chau 2007]; poly-(ADP-ribose) polymerase + H2O -> ? [Chau 2007]; pro-caspase 3 + H2O -> caspase 3 + ? [Chau 2007]; death-associated protein 5 + H2O -> ? (DAP5, generation of 45 kDa N-terminal (DAP5-N) and 52 kDa C-terminal (DAP5-C) fragments, respectively. DAP5 is cleaved at amino acid G434) [Hanson 2016]; Grb2-associated binding protein 2 + H2O -> GAB2-N1-237 + GAB2-C238-676 (GAB2 is cleaved at G238 during CV-B3 infection by viral proteinase 2A, generating two cleaved fragments of GAB2-N1-237 and GAB2-C238-676. mutant GAB2G238E is non-cleavable for the enzyme) [Deng 2017]; nuclear factor of activated T cells 5/tonicity enhancer binding protein -> ? (NFAT5/TonEBP, a cellular transcription factor, the protein is cleaved by CVB3 protease 2A at Gly503, which is the only CVB3 protease 2A cleavage site on NFAT5, leading to inactivation of NFAT5) [Qiu 2017]
Activators (+) in Coxsackievirus B3: polyamines facilitate viral protease activity [Dial 2019]
Inhibitors (-) in Coxsackievirus B3: Gly-Arg-Thr-Thr-Leu-Ser-Thr-Arg-Gly-Pro-Pro-Arg-Gly-Gly-Pro-Gly [Maghsoudi 2010]
Function in Coxsackievirus B3: physiological function (cleavage of serum response factor mediated by enteroviral protease 2A contributes to impaired cardiac function in mice) [Wong 2012]; physiological function (2A protease is the key viral component that triggers stress granule formation) [Wu 2015]; malfunction (overexpression of these DAP5 truncates (45 kDa N-terminal (DAP5-N) and 52 kDa C-terminal (DAP5-C) fragments) demonstrates that DAP5-N retains the capability of initiating IRES-driven translation of apoptosis-associated p53, but not the prosurvival Bcl-2 (B-cell lymphoma 2) when compared with the full-length DAP5) [Hanson 2016]; physiological function (death-associated protein 5 (DAP5) is cleaved during CVB3 infection by coxsackievirus B3 2A protease. Viral protease 2A but not 3C (EC 3.4.22.28) is responsible for DAP5 cleavage generating 45 kDa N-terminal (DAP5-N) and 52 kDa C-terminal (DAP5-C) fragments, respectively. Cleavage of DAP5 facilitates viral replication and enhances apoptosis by altering translation of IRES-containing genes. Also eukaryotic translation initiation factor 4G (eIF4G) is cleaved during infection by the enterovirus protease leading to the shutoff of cellular cap-dependent translation, but it does not affect the initiation of cap-independent translation of mRNAs containing an internal ribosome entry site (IRES). DAP5 is cleaved at amino acid G434. Upon cleavage, DAP5-N largely translocates to the nucleus at the later time points of infection, whereas the DAP5-C largely remains in the cytoplasm. DAP5-N expression promotes CVB3 replication and progeny release. On the other hand, DAP5-C exerts a dominant-negative effect on cap-dependent translation. DAP5 is cleaved into N- and C-terminal-truncated forms during CVB3 infection in vitro and in vivo and is transcriptionally downregulated. DAP5-N and DAP5-C differentially regulate translation of p53 and Bcl-2 and result in apoptotic cell death. DAP5-N and DAP5-C differentially alter translation but not transcription of IRES-containing genes p53 and Bcl-2) [Hanson 2016]; malfunction (a catalytic mutant of 2A (2Amut) fails to cleave GAB2. Deletion of GAB1 causes a decrease in phosphorylated ERK1/2, but knockdown of GAB2 has no effect on virus-mediated ERK1/2 phosphorylation) [Deng 2017]; physiological function (Grb2-associated binding protein 2 (GAB2) is cleaved at G238 during CV-B3 infection by viral proteinase 2A. Knockdown of GAB2 significantly inhibits the synthesis of viral protein and subsequent viral progeny production, accompanied by reduced levels of phosphorylated p38, suggesting a pro-viral function for GAB2 linked to p38 activation. Expression of the cleavage products of GAB2 does not further enhance viral replication, indicating that GAB2 cleavage results in its loss-of-function, rather than gain-of-function in supporting viral replication that represents a distinct host defense mechanism) [Deng 2017]
Function in Coxsackievirus B3: physiological function (enterovirus 2Apro plays a key role in inhibiting innate antiviral cellular responses. The direct cleavage of eIF4G by 2Apro contributes to the suppression of stress granule (SG) formation. Cleavage of eIF4G impairs the recruitment of 40S ribosomes to mRNAs, thereby altering the composition of mRNPs, which, in turn, may affect their recruitment to SGs. The observation that 2Apro triggers SG formation by cleavage of eIF4G. During enterovirus infection, several signaling molecules in the RLR pathway have been suggested to be cleaved by 2Apro and 3Cpro (EC 3.4.22.28). Enzyme 2Apro is the viral protease responsible for cleaving MAVS. Addition of recombinant 2Apro, but not 3Cpro, to cell lysates results in the appearance of MAVS cleavage products of the same size as those observed in infected cells. These cleavage products are also observed when 2Apro, but not 3Cpro, is expressed by a recombinant encephalomyocarditis virus (EMCV), a picornavirus that by itself does not cleave components of the RLR pathway. Enterovirus 2Apro, but not 3Cpro, suppresses the induction of IFN-alpha/beta gene transcription in HeLa cells. Heterologous expression of 2Apro during EMCV infection (EMCV-2Apro) nearly completely blocks IFN-beta gene transcription (about 500fold reduction) indicates that it is unlikely that suppression of SG formation by 2Apro is the major contributing factor in the viral suppression of IFN-beta gene transcription. 2Apro is a major enteroviral security protein) [Visser 2019]; physiological function (the enzyme cleaves cellular transcription factor nuclear factor of activated T cells 5/tonicity enhancer binding protein (NFAT5/TonEBP). The 70-kDa N-terminal cleavage product (p70-NFAT5, amino acid residues 175-471 within the N-terminal fragment of NFAT5) exerts a dominant negative effect on the full-length NFAT5 protein. Elevated expression of NFAT5 to counteract viral protease cleavage, especially overexpression of a non-cleavable mutant of NFAT5, significantly inhibits CVB3 replication. Ectopic expression of NFAT5 results in elevated expression of inducible nitric oxide synthase (iNOS), a factor reported to inhibit CVB3 replication. The anti-CVB3 activity of NFAT5 is impaired during CVB3 infection due to 2A-mediated cleavage of NFAT5) [Qiu 2017]; malfunction (CVB3 mutants, that arise with passage in polyamine-depleted conditions, contain mutations in the 2A protease (EC 3.4.22.29) and 3C protease (EC 3.4.22.28). These mutant proteases confer resistance to polyamine depletion. The 2A and 3C protease mutations also enhance reporter protease activity in polyamine-depleted conditions. The mutations promote cleavage of cellular eIF4G during infection of polyamine-depleted cells) [Dial 2019]
Function in Coxsackievirus B3: physiological function (the 2A and 3C picornaviral proteases function to cleave both host and viral proteins. 3C protease is responsible for the majority of viral polyprotein cleavage, while 2A facilitates the cleavage between the P1 and P2 protein segments. Polyamines are crucial to protease function during picornavirus infection) [Dial 2019]

References:
[Kräusslich 1988] Kräusslich, H.G.; Wimmer, E. Viral proteinases (1988), Annu. Rev. Biochem., 57, 701-754.
[Bazan 1988] Bazan, J.F.; Fletterick, R.J. Viral cysteine proteases are homologous to the trypsin-like family of serine proteases: structural and functional implications (1988), Proc. Natl. Acad. Sci. USA, 85, 7872-7876.
[Skern 1994] Skern, T.; Liebig, H.D. Picornains 2A and 3C (1994), Methods Enzymol., 244, 583-595.
[Toyoda 1986] Toyoda, H.; Nicklin, M.J.H.; Murray, M.G.; Anderson, C.W.; Dunn, J.J.; Studier, F.W.; Wimmer, E. A second virus-encoded proteinase involved in proteolytic processing of poliovirus polyprotein (1986), Cell, 45, 761-770.
[König 1988] König, H.; Rosenwirth, B. Purification and partial characterization of poliovirus protease 2A by means of a functional assay (1988), J. Virol., 62, 1243-1250.
[Alvey 1991] Alvey, J.C.; Wyckoff, E.E.; Yu, S.F.; Lloyd, R.; Ehrenfeld, E. cis- and trans-cleavage activities of poliovirus 2A protease expressed in Escherichia coli (1991), J. Virol., 65, 6077-6083.
[Yu 1992] Yu, S.F.; Lloyd, R. Characterization of the roles of conserved cysteine and histidine residues in poliovirus 2A protease (1992), Virology, 186, 725-735.
[Liebig 1993] Liebig, H.D.; Ziegler, E.; Yan, R.; Hartmut, K.; Klump, H.; Kowalski, H.; Blaas, D.; Sommergruber, W.; Frasel, L.; Lamphear, B.; Rhoads, R.; Kuechler, E.; Skern, T. Purification of two picornaviral 2A proteinases: interaction with eIF-4 gamma and influence on in vitro translation (1993), Biochemistry, 32, 7581-7588.
[Lamphear 1993] Lamphear, B.J.; Yan, R.; Yang, F.; Waters, D.; Liebig, H.D.; Klump, H.; Kuechler, E.; Skern, T.; Rhoads, R.E. Mapping the cleavage site in protein synthesis initiation factor eIF-4 gamma of the 2A proteases from human Coxsackievirus and rhinovirus (1993), J. Biol. Chem., 268, 19200-19203.
[Sommergruber 1994b] Sommergruber, W.; Ahorn, H.; Klump, H.; Seipelt, J.; Z๖phel, A.; Fessl, F.; Krystek, E.; Blaas, D.; Kuechler, E.; Liebig, H.D.; Skern, T. 2A Proteinases of coxsackie- and rhinovirus cleave peptides derived from eIF-4 gamma via a common recognition motif (1994), Virology, 198, 741-745.
[Badorff 1999] Badorff, C.; Lee, G.H.; Lamphear, B.J.; Martone, M.E.; Campbell, K.P.; Rhoads, R.E.; Knowlton, K.U. Enteroviral protease 2A cleaves dystrophin: evidence of cytoskeletal disruption in an acquired cardiomyopathy (1999), Nat. Med., 5, 320-326.
[Badorff 2000] Badorff, C.; Berkely, N.; Mehrotra, S.; Talhouk, J.W.; Rhoads, R.E.; Knowlton, K.U. Enteroviral protease 2A directly cleaves dystrophin and is inhibited by a dystrophin-based substrate analogue (2000), J. Biol. Chem., 275, 11191-11197.
[Bovee 1998] Bovee, M.L.; Lamphear, B.J.; Rhoads, R.E.; Lloyd, R.E. Direct cleavage of eIF4G by poliovirus 2A protease is inefficient in vitro (1998), Virology, 245, 241-249.
[Seipelt 2000] Seipelt, J.; Liebig, H.D.; Sommergruber, W.; Gerner, C.; Kuechler, E. 2A proteinase of human rhinovirus cleaves cytokeratin 8 in infected HeLa cells (2000), J. Biol. Chem., 275, 20084-20089.
[Jurgens 2006] Jurgens, C.K.; Barton, D.J.; Sharma, N.; Morasco, B.J.; Ogram, S.A.; Flanegan, J.B. 2Apro is a multifunctional protein that regulates the stability, translation and replication of poliovirus RNA (2006), Virology, 345, 346-357.
[Calandria 2004] Calandria, C.; Irurzun, A.; Barco, A.; Carrasco, L. Individual expression of poliovirus 2Apro and 3Cpro induces activation of caspase-3 and PARP cleavage in HeLa cells (2004), Virus Res., 104, 39-49.
[Chau 2007] Chau, D.H.; Yuan, J.; Zhang, H.; Cheung, P.; Lim, T.; Liu, Z.; Sall, A.; Yang, D. Coxsackievirus B3 proteases 2A and 3C induce apoptotic cell death through mitochondrial injury and cleavage of eIF4GI but not DAP5/p97/NAT1 (2007), Apoptosis, 12, 513-524.
[Muto 2006] Muto, S.; Miyoshi, H.; Nishikawa, H.; Nakashima, H. Novel recognition sequence of coxsackievirus 2A proteinase (2006), Biochem. Biophys. Res. Commun., 348, 1436-1442.
[Bonderoff 2008] Bonderoff, J.M.; Larey, J.L.; Lloyd, R.E. Cleavage of poly(A)-binding protein by poliovirus 3C proteinase inhibits viral internal ribosome entry site-mediated translation (2008), J. Virol., 82, 9389-9399.
[Rivera 2008] Rivera, C.I.; Lloyd, R.E. Modulation of enteroviral proteinase cleavage of poly(A)-binding protein (PABP) by conformation and PABP-associated factors (2008), Virology, 375, 59-72.
[Castello 2009] Castello, A.; Izquierdo, J.M.; Welnowska, E.; Carrasco, L. RNA nuclear export is blocked by poliovirus 2A protease and is concomitant with nucleoporin cleavage (2009), J. Cell Sci., 122, 3799-3809.
[Igarashi 2010] Igarashi, H.; Yoshino, Y.; Miyazawa, M.; Horie, H.; Ohka, S.; Nomoto, A. 2A protease is not a prerequisite for poliovirus replication (2010), J. Virol., 84, 5947-5957.
[Maghsoudi 2010] Maghsoudi, N.; Tafreshi, N.K.h.; Khodagholi, F.; Zakeri, Z.; Esfandiarei, M.; Hadi-Alijanvand, H.; Sabbaghian, M.; Maghsoudi, A.H.; Sajadi, M.; Zohri, M.; Moosavi, M.; Zeinoddini, M. Targeting enteroviral 2A protease by a 16-mer synthetic peptide: inhibition of 2Apro-induced apoptosis in a stable Tet-on HeLa cell line (2010), Virology, 399, 39-45.
[Sanz 2010] Sanz, M.A.; Welnowska, E.; Redondo, N.; Carrasco, L. Translation driven by picornavirus IRES is hampered from Sindbis virus replicons: rescue by poliovirus 2A protease (2010), J. Mol. Biol., 402, 101-117.
[Redondo 2011] Redondo, N.; Sanz, M.; Welnowska, E.; Carrasco, L. Translation without eiF2 promoted by poliovirus 2A protease (2011), PLoS ONE, 6, e25699.
[Wong 2012] Wong, J.; Zhang, J.; Yanagawa, B.; Luo, Z.; Yang, X.; Chang, J.; McManus, B.; Luo, H. Cleavage of serum response factor mediated by enteroviral protease 2A contributes to impaired cardiac function (2012), Cell Res., 22, 360-371.
[Alvarez 2013] Alvarez, E.; Castello, A.; Carrasco, L.; Izquierdo, J. Poliovirus 2A protease triggers a selective nucleo-cytoplasmic redistribution of splicing factors to regulate alternative pre-mRNA splicing (2013), PLoS ONE, 8, e73723.
[Wu 2015] Wu, S.; Wang, Y.; Lin, L.; Si, X.; Wang, T.; Zhong, X.; Tong, L.; Luan, Y.; Chen, Y.; Li, X.; Zhang, F.; Zhao, W.; Zhong, Z. Protease 2A induces stress granule formation during coxsackievirus B3 and enterovirus 71 infections (2015), Virol. J., 11, 192.
[Hanson 2016] Hanson, P.J.; Ye, X.; Qiu, Y.; Zhang, H.M.; Hemida, M.G.; Wang, F.; Lim, T.; Gu, A.; Cho, B.; Kim, H.; Fung, G.; Granville, D.J.; Yang, D. Cleavage of DAP5 by coxsackievirus B3 2A protease facilitates viral replication and enhances apoptosis by altering translation of IRES-containing genes (2016), Cell Death Differ., 23, 828-840 .
[Deng 2017] Deng, H.; Fung, G.; Qiu, Y.; Wang, C.; Zhang, J.; Jin, Z.G.; Luo, H. Cleavage of Grb2-associated binding protein 2 by viral proteinase 2A during coxsackievirus infection (2017), Front. Cell. Infect. Microbiol., 7, 85 .
[Visser 2019] Visser, L.J.; Langereis, M.A.; Rabouw, H.H.; Wahedi, M.; Muntjewerff, E.M.; de Groot, R.J.; van Kuppeveld, F.J.M. Essential role of enterovirus 2A protease in counteracting stress granule formation and the induction of type I Interferon (2019), J. Virol., 93, e00222-19 .
[Qiu 2017] Qiu, Y.; Ye, X.; Zhang, H.M.; Hanson, P.; Zhao, G.; Tong, L.; Xie, R.; Yang, D. Cleavage of osmosensitive transcriptional factor NFAT5 by Coxsackieviral protease 2A promotes viral replication (2017), PLoS Pathog., 13, e1006744 .
[Dial 2019] Dial, C.N.; Tate, P.M.; Kicmal, T.M.; Mounce, B.C. Coxsackievirus B3 responds to polyamine depletion via enhancement of 2A and 3C protease activity (2019), Viruses, 11, 403 .